Reaction catalysed:
- an ultra-long-chain fatty acyl-CoA + a sphingoid base = an N-(ultra-long-chain-acyl)-sphingoid base + CoA + H(+)
Rhea reactions: an ultra-long-chain fatty acyl-CoA + a sphingoid base = an N-(ultra-long-chain-acyl)-sphingoid base + CoA + H(+) (RHEA:61492)
Pathways recorded on its proteins:
- Lipid metabolism; sphingolipid metabolism (2)

Swiss-Prot proteins (2 in 2 organisms):
- Homo sapiens (Human): CERS3 (Q8IU89)
- Mus musculus (Mouse): Cers3 (Q1A3B0)

This is EC 2.3.1.298, ultra-long-chain ceramide synthase.
Other names: mammalian ceramide synthase 3; sphingoid base N-ultra-long-chain fatty acyl-CoA transferase
Class: Transferases (EC 2.-.-.-) > Acyltransferases (EC 2.3.-.-) > Transferring groups other than amino-acyl groups (EC 2.3.1.-)
Comments:
- Mammals have six ceramide synthases that exhibit relatively strict specificity regarding the chain-length of their acyl-CoA substrates.
- Ceramide synthase 3 (CERS3) is the only enzyme that is active with ultra-long-chain acyl-CoA donors (C28 or longer).
- It is active in the epidermis, where its products are incorporated into acylceramides.
- CERS3 also accepts (2R)-2-hydroxy fatty acids and omega-hydroxy fatty acids, and can accept very-long-chain acyl-CoA substrates (see EC 2.3.1.297).
- It can use multiple sphingoid bases including sphinganine, sphingosine, phytosphingosine, and (6R)-6-hydroxysphingosine.
